Type: protein
Organism: Homo sapiens

Targets:
- [this protein] up-regulates the activity of GABARAP by binding. PMID 16303767
- [this protein] up-regulates the activity of GABARAPL2 by binding. PMID 16303767

Regulator: ATG3
Identifier: Q9NT62
Protein name: Ubiquitin-like-conjugating enzyme ATG3